Osmoregulated periplasmic glucan (OPG) biosynthesis in Xanthomonas campestris pv. campestris (strain ATCC 33913 / DSM 3586 / NCPPB 528 / LMG 568 / P 25)

Class: Glycan metabolism

Member: Phosphoglycerol transferase I, gene opgB (XCC0403), UniProt Q8PDD7, EC 2.7.8.20
  a phosphatidylglycerol + a membrane-derived-oligosaccharide D-glucose = a 1,2-diacyl-sn-glycerol + a membrane-derived-oligosaccharide 6-(glycerophospho)-D-glucose.
  Location: Cell inner membrane; Multi-pass membrane protein
  Function: Transfers a phosphoglycerol residue from phosphatidylglycerol to the membrane-bound nascent glucan backbones.
  Evidence for the pathway: by sequence model
Member: Glucans biosynthesis protein D, gene opgD (XCC4145), UniProt Q8P3C6
  Location: Periplasm
  Function: Probably involved in the control of the structural glucose backbone of osmoregulated periplasmic glucans (OPGs).
Member: Glucans biosynthesis glucosyltransferase H, gene opgH (XCC3515), UniProt Q8P532, EC 2.4.1.-
  Location: Cell inner membrane; Multi-pass membrane protein
  Function: Involved in the biosynthesis of osmoregulated periplasmic glucans (OPGs).
  Evidence for the pathway: by sequence model
